FOSB (FosB proto-oncogene, AP-1 transcription factor subunit)
Homo sapiens, CollecTRI2

Regulator class: DNA-binding transcription factor
Content: signed links from curated resources and from text mining of abstracts (ExTRI2); counts in brackets are statements of an increase or a decrease

Activated targets (69):
- ACE (angiotensin I converting enzyme): ExTRI2; PMID 28003214
- AKT1 (AKT serine/threonine kinase 1): ExTRI2; PMID 34153682
- BCL2 (BCL2 apoptosis regulator): ExTRI2 (3 up, 2 down); PMID 34153682, 29154466, 26608367, 28589371
- BCL2L1 (BCL2 like 1): ExTRI2; PMID 26608367
- BGLAP (bone gamma-carboxyglutamate protein): NTNU Curated; PMID 8612540
- C5AR1 (complement C5a receptor 1): ExTRI2; PMID 24771617
- CAMK2G (calcium/calmodulin dependent protein kinase II gamma): ExTRI2; PMID 24240473
- CCK (cholecystokinin): ExTRI2, GEREDB, NTNU Curated (4 up, 0 down); PMID 20226774
- CCKBR (cholecystokinin B receptor): ExTRI2; PMID 24623766
- CCL5 (C-C motif chemokine ligand 5): ExTRI2, TFactS; PMID 15117956
- CCN2 (cellular communication network factor 2): ExTRI2, NTNU Curated (3 up, 0 down); PMID 21996678
- CCND1 (cyclin D1): ExTRI2, GEREDB, NTNU Curated (4 up, 0 down); PMID 9710644, 18413814
- CD14 (CD14 molecule): GEREDB; PMID 18974019
- CD27 (CD27 molecule): ExTRI2; PMID 35412588
- CD38 (CD38 molecule): ExTRI2; PMID 23163821
- CDH1 (cadherin 1): ExTRI2 (3 up, 2 down); PMID 34153682, 21679928, 21258411
- CDK5 (cyclin dependent kinase 5): ExTRI2, GEREDB, NTNU Curated (6 up, 0 down); PMID 11268215, 16242410, 22820052, 17360491, 11124971, 18991853, 29082320
- CDK5R1 (cyclin dependent kinase 5 regulatory subunit 1): ExTRI2; PMID 22820052, 29082320, 18991853
- COL3A1 (collagen type III alpha 1 chain): NTNU Curated; PMID 1903195
- CREB1 (cAMP responsive element binding protein 1): ExTRI2, GEREDB (3 up, 0 down); PMID 20226774, 17434604
- CRH (corticotropin releasing hormone): ExTRI2; PMID 24246425, 25960006
- CTNNB1 (catenin beta 1): ExTRI2; PMID 34153682
- CXCL8 (C-X-C motif chemokine ligand 8): ExTRI2, TRRUST, CytReg (4 up, 0 down); PMID 20826776, 23163821
- DRD1 (dopamine receptor D1): ExTRI2; PMID 21642609
- DRD2 (dopamine receptor D2): GEREDB; PMID 17434604
- EIF2AK3 (eukaryotic translation initiation factor 2 alpha kinase 3): ExTRI2; PMID 29082320
- F3 (coagulation factor III, tissue factor): ExTRI2; PMID 28724635
- FGF2 (fibroblast growth factor 2): ExTRI2; PMID 30035358
- FOSL1 (FOS like 1, AP-1 transcription factor subunit): ExTRI2; PMID 7791782
- FTMT (ferritin mitochondrial): ExTRI2; PMID 9446612
- GRIA2 (glutamate ionotropic receptor AMPA type subunit 2): ExTRI2; PMID 27494187, 22860224, 20473292, 29931627
- GRIN1 (glutamate ionotropic receptor NMDA type subunit 1): ExTRI2, NTNU Curated; PMID 9712664
- GRIN2A (glutamate ionotropic receptor NMDA type subunit 2A): GEREDB; PMID 17434604
- HCRT (hypocretin neuropeptide precursor): ExTRI2; PMID 23896204
- IL11 (interleukin 11): ExTRI2, CytReg, NTNU Curated (16 up, 1 down); PMID 20927330, 21931225, 19665600, 23397032
- IL2 (interleukin 2): ExTRI2, CytReg, NTNU Curated (4 up, 0 down); PMID 7989759, 9171236, 1614851, 1737937
- IL6 (interleukin 6): ExTRI2; PMID 24771617
- ITGA2B (integrin subunit alpha 2b): ExTRI2, NTNU Curated (2 up, 0 down); PMID 19381435
- JUN (Jun proto-oncogene, AP-1 transcription factor subunit): ExTRI2 (2 up, 0 down); PMID 1903195
- LGALS1 (galectin 1): ExTRI2, GEREDB (4 up, 0 down); PMID 15861185, 16026262, 11983071
- MAGEC2 (MAGE family member C2): ExTRI2; PMID 35355564, 8089630
- MAPK1 (mitogen-activated protein kinase 1): ExTRI2; PMID 18423429
- MMP13 (matrix metallopeptidase 13): ExTRI2; PMID 12064845
- MMP2 (matrix metallopeptidase 2): ExTRI2, NTNU Curated (4 up, 0 down); PMID 16699069, 12371906, 16258061, 17960656
- MMP7 (matrix metallopeptidase 7): ExTRI2; PMID 16401477
- MMP9 (matrix metallopeptidase 9): ExTRI2 (3 up, 0 down); PMID 26608367, 26739332, 18976709, 16984917, 29154466, 32725911
- MYC (MYC proto-oncogene, bHLH transcription factor): ExTRI2, Pavlidis2021 (2 up, 0 down); PMID 21835891, 35932049
- OXTR (oxytocin receptor): ExTRI2; PMID 12960760
- PDYN (prodynorphin): ExTRI2 (5 up, 1 down); PMID 17219962, 12373525, 12581184, 10600402
- POMC (proopiomelanocortin): ExTRI2; PMID 34153315
- PRDX2 (peroxiredoxin 2): ExTRI2; PMID 22689746
- PTGS1 (prostaglandin-endoperoxide synthase 1): ExTRI2 (2 up, 0 down); PMID 28454270
- PTGS2 (prostaglandin-endoperoxide synthase 2): ExTRI2 (3 up, 0 down); PMID 28454270, 20813842
- RRAD (RRAD, Ras related glycolysis inhibitor and calcium channel regulator): ExTRI2 (2 up, 0 down); PMID 17707653, 18423429
- RUNX1 (RUNX family transcription factor 1): ExTRI2; PMID 30429596
- SERPINB2 (serpin family B member 2): ExTRI2, NTNU Curated (5 up, 0 down); PMID 22334683, 8089630
- SIRT1 (sirtuin 1): ExTRI2; PMID 24107942
- SIRT2 (sirtuin 2): ExTRI2; PMID 24107942
- SMAD1 (SMAD family member 1): ExTRI2, GEREDB (2 up, 0 down); PMID 18433296
- SMAD3 (SMAD family member 3): ExTRI2; PMID 10942775
- SMOX (spermine oxidase): ExTRI2 (2 up, 0 down); PMID 27590852
- SPRY1 (sprouty RTK signaling antagonist 1): ExTRI2 (2 up, 0 down); PMID 17707653, 18423429
- TDRD7 (tudor domain containing 7): ExTRI2; PMID 37664852
- TGFB1 (transforming growth factor beta 1): ExTRI2, TRRUST, CytReg; PMID 10843986
- TNC (tenascin C): ExTRI2, NTNU Curated (3 up, 0 down); PMID 21996678
- TNF (tumor necrosis factor): ExTRI2, CytReg, NTNU Curated (2 up, 0 down); PMID 9826775, 24771617
- TNFSF10 (TNF superfamily member 10): ExTRI2, NTNU Curated (3 up, 0 down); PMID 18644981
- UBE3C (ubiquitin protein ligase E3C): ExTRI2 (4 up, 0 down); PMID 37173692
- VIM (vimentin): ExTRI2; PMID 34153682

Repressed targets (20):
- ALB (albumin): ExTRI2, GEREDB (0 up, 2 down); PMID 1417179
- BAX (BCL2 associated X, apoptosis regulator): ExTRI2; PMID 29154466
- CALB1 (calbindin 1): ExTRI2 (0 up, 4 down); PMID 29035369
- CASP3 (caspase 3): ExTRI2; PMID 36311014
- CELA1 (chymotrypsin like elastase 1): ExTRI2; PMID 18423429
- CNR1 (cannabinoid receptor 1): ExTRI2; PMID 25093286
- FLT1 (fms related receptor tyrosine kinase 1): ExTRI2; PMID 29511030
- FOS (Fos proto-oncogene, AP-1 transcription factor subunit): ExTRI2, NTNU Curated (3 up, 14 down); PMID 1648531, 1900040, 28700937, 20618447, 18632938, 36289226, 1922060, 37003493
- FOSB (FosB proto-oncogene, AP-1 transcription factor subunit): NTNU Curated (0 up, 2 down); PMID 1741260
- GFAP (glial fibrillary acidic protein): ExTRI2, GEREDB (2 up, 1 down); PMID 15861185, 18423429
- LEP (leptin): ExTRI2; PMID 30998833
- MAP2 (microtubule associated protein 2): ExTRI2, GEREDB (0 up, 2 down); PMID 15861185
- NPPA (natriuretic peptide A): ExTRI2; PMID 8417355
- PAOX (polyamine oxidase): ExTRI2; PMID 24722210
- PDGFRA (platelet derived growth factor receptor alpha): ExTRI2; PMID 29511030
- PENK (proenkephalin): ExTRI2, NTNU Curated (2 up, 1 down); PMID 8381898, 24090157
- PPARG (peroxisome proliferator activated receptor gamma): ExTRI2; PMID 29154466
- SMAD6 (SMAD family member 6): ExTRI2; PMID 18433296
- TAC1 (tachykinin precursor 1): ExTRI2 (0 up, 2 down); PMID 17640529
- TIMP1 (TIMP metallopeptidase inhibitor 1): ExTRI2, TRRUST, GEREDB, NTNU Curated (2 up, 3 down); PMID 11337499, 10051488

Targets with no sign in the literature, given a positive sign by the database's default rules (25):
- CD24 (CD24 molecule): ExTRI2; PMID 11340164
- CCNE1 (cyclin E1): GEREDB; PMID 7731685
- NOS2 (nitric oxide synthase 2): ExTRI2; PMID 22734893, 23971717
- TH (tyrosine hydroxylase): ExTRI2, TFactS, NTNU Curated; PMID 7909583, 9915843, 28337120
- BDNF (brain derived neurotrophic factor): ExTRI2; PMID 16954596
- C5AR2 (complement C5a receptor 2): ExTRI2; PMID 24771617
- ARNT (aryl hydrocarbon receptor nuclear translocator): ExTRI2; PMID 28337120
- INHBA (inhibin subunit beta A): ExTRI2; PMID 19381435
- GNRHR (gonadotropin releasing hormone receptor): ExTRI2; PMID 12586760
- ZFP36 (ZFP36 zinc finger CCCH-type): ExTRI2; PMID 32248342
- CDK2 (cyclin dependent kinase 2): GEREDB; PMID 7731685
- STAR (steroidogenic acute regulatory protein): ExTRI2; PMID 14673133
- NES (nestin): GEREDB; PMID 15861185
- FASLG (Fas ligand): NTNU Curated; PMID 12618758
- IGF2R (insulin like growth factor 2 receptor): ExTRI2; PMID 15158672
- CD9 (CD9 molecule): ExTRI2, NTNU Curated; PMID 19381435
- PCDHB13 (protocadherin beta 13): ExTRI2; PMID 30658436
- NR3C1 (nuclear receptor subfamily 3 group C member 1): ExTRI2; PMID 21559668, 21153089
- CCL2 (C-C motif chemokine ligand 2): ExTRI2; PMID 23089279
- CACNA2D1 (calcium voltage-gated channel auxiliary subunit alpha2delta 1): ExTRI2; PMID 37167740
- MDM2 (MDM2 proto-oncogene): ExTRI2; PMID 19638633
- DIO2 (iodothyronine deiodinase 2): ExTRI2; PMID 11340164
- VIP (vasoactive intestinal peptide): TFactS
- WWTR1 (WW domain containing transcription regulator 1): ExTRI2; PMID 31243110
- DNAJB4 (DnaJ heat shock protein family (Hsp40) member B4): ExTRI2, HTRI; PMID 17510411
